B3GALNT2: pathway-derived functional interactions
Reactome functional interaction network. Organism: Homo sapiens.

- B3GALNT2 acts on [catalysis] DAG1.